Ligand: CCL5
Type: peptide

Targets:
CCR1 [CCR1] (agonist, full agonist; pKi 6.8-8.2; human; PMID 9624164, 8530354)
CCR3 [CCR3] (agonist, full agonist; pKi 8.5-9.3; human; PMID 8642344)
CCR5 [CCR5] (agonist, full agonist; pKi 9.2-9.7; human; PMID 10318947, 16298345, 9790730)
CXCR3 [CXCR3] (agonist, full agonist; pKi 6.4; human; PMID 9660793)
GPR75 [GPR75] (agonist, full agonist; pEC50 9.6; human; PMID 17001303)